Automatic matches of the figure's words to Homo sapiens gene names (unchecked): S1PR3, S1PR4, S1PR1, S1PR2, SPHK2

Caption: Schematic diagram of S1P signaling pathway
Paper: Role of Sphingosine-1-Phosphate Signaling Pathway in Pancreatic Diseases. Fei Fu, et al. Int J Mol Sci. 2024 Nov;25(21). PMC11545938, F1
Pathway figure: Sphingosine-1-Phosphate Signaling Pathway in Pancreatic Diseases
